A glycan

## Properties
  Mass: 656.6 (Asn)
  Composition: (Gal)1 (GlcNAc)1 (Neu5Ac)1 (Asn)1

This glycan is (Gal)1 (GlcNAc)1 (Neu5Ac)1 (Asn)1.
KEGG glycan G10634

## Cross-references
  CCSD
  :
  282
  3618
  8248
  11273
  14589
  22816
  25655
  30510
  38425
  42830
  44022
  GlyTouCan:
  G00065MO
  JCGGDB:
  JCGG-STR014102
